Equation: ethyl (R)-3-hydroxyhexanoate + NADP(+) = ethyl 3-oxohexanoate + NADPH + H(+)
Left side:
- ethyl (R)-3-hydroxyhexanoate: CHEBI:16641; formula C8H16O3, charge 0; SMILES CCC[C@@H](O)CC(=O)OCC
- NADP(+) [NADP(3−)]: CHEBI:58349; formula C21H25N7O17P3, charge -3; SMILES NC(=O)c1ccc[n+]([C@@H]2O[C@H](COP(=O)([O-])OP(=O)([O-])OC[C@H]3O[C@@H](n4cnc5c(N)ncnc54)[C@H](OP(=O)([O-])[O-])[C@@H]3O)[C@@H](O)[C@H]2O)c1
Right side:
- ethyl 3-oxohexanoate: CHEBI:18119; formula C8H14O3, charge 0; SMILES CCCC(=O)CC(=O)OCC
- NADPH [NADPH(4−)]: CHEBI:57783; formula C21H26N7O17P3, charge -4; SMILES NC(=O)C1=CN([C@@H]2O[C@H](COP(=O)([O-])OP(=O)([O-])OC[C@H]3O[C@@H](n4cnc5c(N)ncnc54)[C@H](OP(=O)([O-])[O-])[C@@H]3O)[C@@H](O)[C@H]2O)C=CC1
- H(+) [hydron]: CHEBI:15378; formula H, charge 1; SMILES [H+]
Reaction SMILES (left to right): CCC[C@@H](O)CC(=O)OCC.NC(=O)C1=CC=C[N+]([C@@H]2O[C@H](COP(=O)([O-])OP(=O)([O-])OC[C@H]3O[C@@H](N4C=NC5=C4N=CN=C5N)[C@H](OP(=O)([O-])[O-])[C@@H]3O)[C@@H](O)[C@H]2O)=C1>>CCCC(=O)CC(=O)OCC.NC(=O)C1=CN([C@@H]2O[C@H](COP(=O)([O-])OP(=O)([O-])OC[C@H]3O[C@@H](N4C=NC5=C4N=CN=C5N)[C@H](OP(=O)([O-])[O-])[C@@H]3O)[C@@H](O)[C@H]2O)C=CC1.[H+]
Status: approved, chemically balanced.

Literature: PMID:3280313

Enzyme classification: EC 1.1.1.279, (R)-3-hydroxyacid-ester dehydrogenase
Gene Ontology function: GO:0047108 (R)-3-hydroxyacid-ester dehydrogenase activity
Cross-references: MetaCyc 1.2.1.55-RXN; KEGG R04105
Rhea entry RHEA:24352.
